Target: IGHV4-4
Organism: Homo sapiens
Identifier: A0A075B6R2
Protein name: Immunoglobulin heavy variable 4-4

Regulation collected from pathway and interaction resources:
1. FOXP3 (Forkhead box protein P3) regulates transcription of IGHV4-4 [HTRIdb; PMID 20554955]

Intercellular roles and location: cell surface, ecm, extracellular, plasma membrane, secreted